Organism: Homo sapiens
Source: CollecTRI
Content: signed transcription factor to target gene interactions collected from curated and text-mined resources

Targets with no sign in the literature, counted as activated by default (2):
- PRM2 (protamine 2): ExTRI; PMID 9341127
- WNT8B (Wnt family member 8B): ExTRI; PMID 22235033

Transcription factor: DMRT3 (doublesex and mab-3 related transcription factor 3)
